MNXR207201: reaction in the MetaNetX namespace

Reaction: L-threonine [side 1] + L-citrulline [side 2] + Na(+) [side 1] = L-threonine [side 2] + L-citrulline [side 1] + Na(+) [side 2]
Mass and charge balanced. Transport between compartments.
Compounds:
- L-threonine (MNXM142; chebi:57926), C4H9NO3, charge 0, SMILES C[C@@H](O)[C@H]([NH3+])C(=O)[O-]
- L-citrulline (MNXM1582139; vmhM:citr_L), C6H13N3O3, charge 0, SMILES NC(=O)NCCC[C@H]([NH3+])C(=O)[O-]
- Na(+) (MNXM27; chebi:29101), Na, charge 1, SMILES [Na+]

The same reaction in each source database:
- VMH r1981: Sodium [extracellular] + L-threonine [extracellular] + L-citrulline [cytosol] => Sodium [cytosol] + L-threonine [cytosol] + L-citrulline [extracellular]
